Curated chemical-gene interactions, Comparative Toxicogenomics Database
Organism: Homo sapiens

The compound analog results in decreased activity of protein:
- AKR1C1, AKR1C2, AKR1C3 (PMID 19010312)

The compound results in decreased activity of protein:
- CFTR (PMID 14502435)

Interactions in context:
- the compound promotes the reaction [VIP protein results in increased expression of AQP3 mRNA] (PMID 12542607)
- the compound inhibits the reaction [[[Colforsin co-treated with Genistein] results in increased activity of CFTR protein] which results in increased transport of Iodides] (PMID 18230692)
- the compound inhibits the reaction [Colforsin results in increased activity of CFTR protein] (PMID 16038730)

Compound: fenamic acid (MeSH C001209)
